HOXC8
Organism: Homo sapiens
Identifier: P31273
Protein name: Homeobox protein Hox-C8

Regulation collected from pathway and interaction resources:
- KMT2A (Histone-lysine N-methyltransferase 2A) activates HOXC8 [SPIKE; PMID 16199523, 20677832]
- SMAD1 (SMAD family member 1) inhibits HOXC8 [HINT, HPRD, Lit-BM-17, Wang; PMID 10224145, 11139569]
- SMAD6 (SMAD family member 6) activates HOXC8 [HPRD, Lit-BM-17, SIGNOR, SignaLink3; PMID 10722652, 23331499]
- BMPR1A (Bone morphogenetic protein receptor type-1A) acts on HOXC8 [HPRD, PhosphoPoint; PMID 11139569]
- HELLS (Lymphoid-specific helicase) inhibits HOXC8 [SPIKE; PMID 20161795]
- MEN1 (Menin) activates HOXC8 [SPIKE; PMID 14992727]
- BPTF (Nucleosome-remodeling factor subunit BPTF) induces transcription of HOXC8 [TRRUST, DoRothEA confidence D; PMID 16728976]
- KDM6A (Lysine-specific demethylase 6A) induces transcription of HOXC8 [SIGNOR; PMID 24561908]
- Transcription factors without a cited paper, each regulates transcription of HOXC8: KMT2A [TFe, DoRothEA confidence A]
- hsa-miR-196a-5p targets the mRNA of HOXC8 [miR2Disease, miRTarBase, miRecords; PMID 15105502, 19063684, 19418581, 20736365, 21077158, 22545021]
- hsa-miR-148a targets the mRNA of HOXC8 [miRTarBase; PMID 32772270]
- hsa-miR-196b-5p targets the mRNA of HOXC8 [miRTarBase; PMID 20736365]
- hsa-miR-23a-3p targets the mRNA of HOXC8 [miRTarBase; PMID 38348790]
- Binding partners, no direction known: ABL1 [DOMINO, SPIKE; PMID 17474147]; FYN [DOMINO, SPIKE; PMID 17474147]; MAPK8IP2 [HINT, HuRI; PMID 33961781]; NCK1 [DOMINO, SPIKE; PMID 17474147]; PBX1 [BioGRID, HuRI; PMID 16637071]; SNX17 [HINT, HuRI, IntAct; PMID 33961781, 32296183]; SRC [DOMINO, SPIKE; PMID 17474147]

Intercellular roles and location: intracellular
SignaLink pathways: TGF